Automatic matches of the figure's words to Homo sapiens gene names (unchecked): TGFA, EGFR, MYD88, SRC, JUND, SP1, FOXA2, MUC4

Caption: Regulation of the mucus production by MAPK signalling. Multiple stimuli induce phosphorylation of MAPKs following activation of transcriptional factors and production of mucus. IL-13 increases MUC5AC expression by indirect mechanisms including STAT6 phosphorylation through FOXA2 suppression.
Paper: Roles of Cyclic AMP Response Element Binding Activation in the ERK1/2 and p38 MAPK Signalling Pathway in Central Nervous System, Cardiovascular System, Osteoclast Differentiation and Mucin and Cytokine Production. Yasuhiko Koga, et al. Int J Mol Sci. 2019 Mar;20(6):1346. PMC6470985, F3
Pathway figure: Regulation of the mucus production by MAPK signalling
